Organism: Arabidopsis thaliana (Mouse-ear cress)

Sub-pathway: acetoacetate from (S)-3-hydroxy-3-methylglutaryl-CoA
Step 1 of 1: Hydroxymethylglutaryl-CoA lyase, mitochondrial, gene HMGCL (At2g26800), UniProt O81027, EC 4.1.3.4
  (3S)-3-hydroxy-3-methylglutaryl-CoA = acetoacetate + acetyl-CoA [RHEA:24404]
  Cofactors: a divalent metal cation
  Location: Mitochondrion matrix

Pathway: (S)-3-hydroxy-3-methylglutaryl-CoA degradation (metabolic intermediate metabolism) in Arabidopsis thaliana (Mouse-ear cress).
